PKD1 (polycystin 1, transient receptor potential channel interacting)
Homo sapiens, CollecTRI2

Regulator class: candidate transcription cofactor
Content: signed links from curated resources and from text mining of abstracts (ExTRI2); counts in brackets are statements of an increase or a decrease

Activated targets (78):
- ACTA1 (actin alpha 1, skeletal muscle): ExTRI2; PMID 32324261
- AGT (angiotensinogen): ExTRI2 (2 up, 1 down); PMID 25999403, 29021226, 26391272
- AHSG (alpha 2-HS glycoprotein): ExTRI2; PMID 25888842
- ALDH1A1 (aldehyde dehydrogenase 1 family member A1): ExTRI2; PMID 36403325
- ARHGAP35 (Rho GTPase activating protein 35): ExTRI2; PMID 32663194
- ATF2 (activating transcription factor 2): ExTRI2; PMID 15087466
- ATG12 (autophagy related 12): ExTRI2; PMID 30585217
- ATG5 (autophagy related 5): ExTRI2; PMID 30585217
- ATP2A3 (ATPase sarcoplasmic/endoplasmic reticulum Ca2+ transporting 3): ExTRI2; PMID 31220931
- AVP (arginine vasopressin): ExTRI2; PMID 17475819
- AXIN2 (axin 2): ExTRI2; PMID 21454365
- BECN1 (beclin 1): ExTRI2; PMID 30585217
- BGLAP (bone gamma-carboxyglutamate protein): ExTRI2; PMID 23690943, 33656806
- BICC1 (BicC family RNA binding protein 1): ExTRI2 (3 up, 0 down); PMID 24594709
- BIN1 (bridging integrator 1): ExTRI2 (4 up, 0 down); PMID 36614108
- BMPR2 (bone morphogenetic protein receptor type 2): ExTRI2; PMID 23970783
- CACNA1C (calcium voltage-gated channel subunit alpha1 C): ExTRI2; PMID 29126879
- CCN2 (cellular communication network factor 2): ExTRI2; PMID 33065236
- CD44 (CD44 molecule (IN blood group)): ExTRI2 (2 up, 0 down); PMID 26987843
- CDH1 (cadherin 1): ExTRI2 (3 up, 1 down); PMID 22276203, 15695390, 12095915, 24894166, 18765827, 17928412, 27505895
- CDKN1A (cyclin dependent kinase inhibitor 1A): ExTRI2 (10 up, 2 down); PMID 26096175, 12007403, 30375624, 23001567, 16311606, 18298949, 21900881, 15673290 and 3 more
- CDKN1B (cyclin dependent kinase inhibitor 1B): ExTRI2 (3 up, 1 down); PMID 31396588, 34531000, 21465620, 15673290
- CFB (complement factor B): ExTRI2 (3 up, 0 down); PMID 26984954
- CTSL (cathepsin L): ExTRI2; PMID 18829740
- CXCL1 (C-X-C motif chemokine ligand 1): ExTRI2 (2 up, 0 down); PMID 19176759
- CXCL8 (C-X-C motif chemokine ligand 8): ExTRI2 (3 up, 2 down); PMID 18281166, 19176759, 20557879
- FGFR1 (fibroblast growth factor receptor 1): ExTRI2; PMID 19001381
- FJX1 (four-jointed box kinase 1): ExTRI2; PMID 19401297, 31038742
- GCG (glucagon): ExTRI2; PMID 26757816
- GLI2 (GLI family zinc finger 2): ExTRI2; PMID 21151991
- GLP1R (glucagon like peptide 1 receptor): ExTRI2; PMID 26757816
- GPX4 (glutathione peroxidase 4): ExTRI2; PMID 34716241
- IFNG (interferon gamma): ExTRI2 (2 up, 0 down); PMID 25517939
- IGF1R (insulin like growth factor 1 receptor): ExTRI2; PMID 23970783
- IL24 (interleukin 24): ExTRI2; PMID 29513071
- IRAK3 (interleukin 1 receptor associated kinase 3): ExTRI2; PMID 22928050
- IRF5 (interferon regulatory factor 5): ExTRI2; PMID 33490963
- JAK2 (Janus kinase 2): ExTRI2 (2 up, 0 down); PMID 18298949, 27699453, 24416790
- JUN (Jun proto-oncogene, AP-1 transcription factor subunit): ExTRI2 (2 up, 0 down); PMID 21454365, 15087466
- KIDINS220 (kinase D interacting substrate 220): ExTRI2; PMID 18048355
- LCN2 (lipocalin 2): ExTRI2 (2 up, 0 down); PMID 24941494
- LDHA (lactate dehydrogenase A): ExTRI2; PMID 29901206
- MAPK1 (mitogen-activated protein kinase 1): ExTRI2 (4 up, 2 down); PMID 28076932, 21076887, 24416790, 36800056
- MAPK8 (mitogen-activated protein kinase 8): ExTRI2 (2 up, 0 down); PMID 15761494, 11912216
- MEF2D (myocyte enhancer factor 2D): ExTRI2; PMID 21971046
- MMP10 (matrix metallopeptidase 10): ExTRI2; PMID 18617643, 19243594
- MMP3 (matrix metallopeptidase 3): ExTRI2 (3 up, 0 down); PMID 21867693
- NOS1 (nitric oxide synthase 1): ExTRI2; PMID 24740233
- NOS3 (nitric oxide synthase 3): ExTRI2 (2 up, 0 down); PMID 35229718
- NUP62 (nucleoporin 62): ExTRI2; PMID 30585217
- OGT (O-linked N-acetylglucosamine (GlcNAc) transferase): ExTRI2; PMID 37905652
- OXTR (oxytocin receptor): ExTRI2; PMID 35104164
- P2RX7 (purinergic receptor P2X 7): ExTRI2; PMID 36299464
- PECAM1 (platelet and endothelial cell adhesion molecule 1): ExTRI2; PMID 12095915
- PGP (phosphoglycolate phosphatase): ExTRI2; PMID 31875434
- PKD2 (polycystin 2, transient receptor potential cation channel): ExTRI2 (8 up, 6 down); PMID 24459142, 34486178, 24009235, 12407099, 34948309, 23439951, 28640449, 31220931 and 15 more
- PPP2CA (protein phosphatase 2 catalytic subunit alpha): ExTRI2; PMID 24700872
- PRDM1 (PR/SET domain 1): ExTRI2; PMID 26096175
- PRKCA (protein kinase C alpha): ExTRI2 (2 up, 0 down); PMID 10207066, 11854320
- PRKCD (protein kinase C delta): ExTRI2; PMID 25759386
- PRKCE (protein kinase C epsilon): ExTRI2; PMID 10207066
- PRRT2 (proline rich transmembrane protein 2): ExTRI2; PMID 9497315
- PVALB (parvalbumin): ExTRI2; PMID 29767557
- RUNX2 (RUNX family transcription factor 2): ExTRI2 (13 up, 0 down); PMID 18321855, 21151991, 27699453, 23014991, 33656806, 16905538, 30215740, 28084409 and 1 more
- SGK1 (serum/glucocorticoid regulated kinase 1): ExTRI2; PMID 20434520
- SLC12A1 (solute carrier family 12 member 1): ExTRI2; PMID 32300065
- SLC2A1 (solute carrier family 2 member 1): ExTRI2; PMID 29901206
- SNX9 (sorting nexin 9): ExTRI2; PMID 32974348
- SP7 (Sp7 transcription factor): ExTRI2 (2 up, 0 down); PMID 22034075, 28084409
- SPP1 (secreted phosphoprotein 1): ExTRI2; PMID 28084409
- STAT1 (signal transducer and activator of transcription 1): ExTRI2 (2 up, 0 down); PMID 18298949, 12482949
- TP53 (tumor protein p53): ExTRI2 (6 up, 0 down); PMID 15761494, 16931520, 15054393, 32145315
- UBB (ubiquitin B): ExTRI2; PMID 20814903
- ULK1 (unc-51 like autophagy activating kinase 1): ExTRI2; PMID 30585217
- UMOD (uromodulin): ExTRI2; PMID 29767557
- WNT10B (Wnt family member 10B): ExTRI2; PMID 21454365
- WWTR1 (WW domain containing transcription regulator 1): ExTRI2; PMID 30215740
- YAP1 (Yes1 associated transcriptional regulator): ExTRI2 (2 up, 1 down); PMID 31719603, 21381034, 32592332

Repressed targets (83):
- ACLY (ATP citrate lyase): ExTRI2; PMID 36504724
- ACTA2 (actin alpha 2, smooth muscle): ExTRI2 (0 up, 2 down); PMID 28076932
- ADCY6 (adenylate cyclase 6): ExTRI2; PMID 28887310
- AKT1 (AKT serine/threonine kinase 1): ExTRI2 (5 up, 4 down); PMID 34407099, 35285136, 36800056, 29126879, 32561414, 34716241, 3893297, 33065236
- ANO1 (anoctamin 1): ExTRI2 (0 up, 3 down); PMID 32185407, 33915319, 32859916
- AQP2 (aquaporin 2): ExTRI2; PMID 17475819
- AREG (amphiregulin): ExTRI2 (1 up, 1 down); PMID 22570239
- AURKA (aurora kinase A): ExTRI2; PMID 37152951
- BCL2 (BCL2 apoptosis regulator): ExTRI2 (1 up, 1 down); PMID 31875434, 30077613
- BIRC5 (baculoviral IAP repeat containing 5): ExTRI2; PMID 24235270
- BRD4 (bromodomain containing 4): ExTRI2; PMID 25877301
- CA2 (carbonic anhydrase 2): ExTRI2; PMID 34199520, 38028758
- CAV1 (caveolin 1): ExTRI2 (0 up, 2 down); PMID 29211809
- CCL2 (C-C motif chemokine ligand 2): ExTRI2 (0 up, 4 down); PMID 29925518, 36322156, 35043953, 18025234, 30209078
- CDC42 (cell division cycle 42): ExTRI2; PMID 20705705
- CERS6 (ceramide synthase 6): ExTRI2; PMID 36299464
- CFTR (CF transmembrane conductance regulator): ExTRI2 (0 up, 5 down); PMID 26741910, 16914886, 32859916, 31570523
- CNN1 (calponin 1): ExTRI2 (0 up, 2 down); PMID 28076932
- CTNNB1 (catenin beta 1): ExTRI2 (2 up, 3 down); PMID 18765827, 12095915, 30388220, 11245774, 33122431, 22523587, 23001567
- CUX1 (cut like homeobox 1): ExTRI2 (1 up, 4 down); PMID 15673290, 28701314, 21465620, 18356167
- CXCL16 (C-X-C motif chemokine ligand 16): ExTRI2; PMID 21921140
- EGFR (epidermal growth factor receptor): ExTRI2 (1 up, 1 down); PMID 23152903, 17230588
- EIF2A (eukaryotic translation initiation factor 2A): ExTRI2 (1 up, 1 down); PMID 28904368
- EIF4EBP1 (eukaryotic translation initiation factor 4E binding protein 1): ExTRI2; PMID 19255143
- ERBB4 (erb-b2 receptor tyrosine kinase 4): ExTRI2; PMID 28077374
- FGF23 (fibroblast growth factor 23): ExTRI2; PMID 24402093
- FN1 (fibronectin 1): ExTRI2; PMID 25145933
- FOXM1 (forkhead box M1): ExTRI2; PMID 36322156
- FZD3 (frizzled class receptor 3): ExTRI2; PMID 20705705
- GH1 (growth hormone 1): ExTRI2; PMID 28104302
- GJB4 (gap junction protein beta 4): ExTRI2; PMID 37819258
- HDAC6 (histone deacetylase 6): ExTRI2 (0 up, 3 down); PMID 28747357, 23152903
- HIF1A (hypoxia inducible factor 1 subunit alpha): ExTRI2 (1 up, 1 down); PMID 29901206, 30173898
- HNF4A (hepatocyte nuclear factor 4 alpha): ExTRI2; PMID 18765827
- HSP90B1 (heat shock protein 90 beta family member 1): ExTRI2; PMID 34486178
- ID2 (inhibitor of DNA binding 2): ExTRI2; PMID 21900881, 16311606
- IDO1 (indoleamine 2,3-dioxygenase 1): ExTRI2; PMID 36422996
- IL12B (interleukin 12B): ExTRI2; PMID 21078543
- IL1B (interleukin 1 beta): ExTRI2 (0 up, 2 down); PMID 21569552, 29225991
- IL6 (interleukin 6): ExTRI2 (3 up, 2 down); PMID 29225991, 30077613, 33490963, 19176759
- INSR (insulin receptor): ExTRI2 (1 up, 5 down); PMID 20674666, 8666152, 8897006, 8923458, 7673181, 9084965, 11739459
- ITGB1 (integrin subunit beta 1): ExTRI2; PMID 25145933
- ITPR3 (inositol 1,4,5-trisphosphate receptor type 3): ExTRI2; PMID 22456092
- KCNA5 (potassium voltage-gated channel subfamily A member 5): ExTRI2; PMID 31220931
- KCNB1 (potassium voltage-gated channel subfamily B member 1): ExTRI2; PMID 31220931
- KCND3 (potassium voltage-gated channel subfamily D member 3): ExTRI2 (0 up, 2 down); PMID 31220931
- KRT10 (keratin 10): ExTRI2; PMID 25450094
- MAP2K7 (mitogen-activated protein kinase kinase 7): ExTRI2; PMID 28076932
- MIF (macrophage migration inhibitory factor): ExTRI2 (0 up, 2 down); PMID 32885302, 25961459
- MMP2 (matrix metallopeptidase 2): ExTRI2 (0 up, 3 down); PMID 22426824, 19243594, 33071810
- MTOR (mechanistic target of rapamycin kinase): ExTRI2 (4 up, 8 down); PMID 17102641, 27278932, 20169078, 21085109, 19255143, 20852388, 35896062, 24193408 and 10 more
- MYC (MYC proto-oncogene, bHLH transcription factor): ExTRI2 (2 up, 3 down); PMID 26096175, 18755075, 28076932, 32145315, 30388220
- OSBP (oxysterol binding protein): ExTRI2; PMID 30101477
- PANX1 (pannexin 1): ExTRI2; PMID 32159259
- PARP1 (poly(ADP-ribose) polymerase 1): ExTRI2; PMID 17072025
- PAX2 (paired box 2): ExTRI2 (1 up, 2 down); PMID 17082250
- PPARG (peroxisome proliferator activated receptor gamma): ExTRI2 (0 up, 2 down); PMID 21151991, 22034075
- PRKAA2 (protein kinase AMP-activated catalytic subunit alpha 2): ExTRI2; PMID 26797128
- PRKD1 (protein kinase D1): ExTRI2 (1 up, 2 down); PMID 36270750, 32698129, 26632257, 15001556, 24086585
- PTGS2 (prostaglandin-endoperoxide synthase 2): ExTRI2 (1 up, 2 down); PMID 32622526, 21454365, 32300065
- RB1 (RB transcriptional corepressor 1): ExTRI2; PMID 34716241
- RPS6KB1 (ribosomal protein S6 kinase B1): ExTRI2 (0 up, 3 down); PMID 25578563, 19255143
- SCNN1A (sodium channel epithelial 1 subunit alpha): ExTRI2 (0 up, 2 down); PMID 31570523, 20434520
- SCNN1B (sodium channel epithelial 1 subunit beta): ExTRI2; PMID 20434520
- SIRT1 (sirtuin 1): ExTRI2 (0 up, 2 down); PMID 23778143
- SIRT2 (sirtuin 2): ExTRI2 (0 up, 2 down); PMID 24203696
- SLC9A3 (solute carrier family 9 member A3): ExTRI2; PMID 31570523
- SLC9B2 (solute carrier family 9 member B2): ExTRI2 (0 up, 2 down); PMID 30242840
- SMAD6 (SMAD family member 6): ExTRI2; PMID 34324862
- SMPD3 (sphingomyelin phosphodiesterase 3): ExTRI2; PMID 36299464
- SMYD2 (SET and MYND domain containing 2): ExTRI2 (0 up, 2 down); PMID 28604386, 35759739
- SNAI2 (snail family transcriptional repressor 2): ExTRI2; PMID 24894166
- SSH1 (slingshot protein phosphatase 1): ExTRI2; PMID 24847910, 21039460
- STAT3 (signal transducer and activator of transcription 3): ExTRI2 (3 up, 2 down); PMID 26523147, 21821671, 21518865, 34716241, 24578126, 21345977
- STIM1 (stromal interaction molecule 1): ExTRI2; PMID 30296477
- TAGLN (transgelin): ExTRI2 (1 up, 2 down); PMID 32324261, 28076932
- TFAP2A (transcription factor AP-2 alpha): ExTRI2; PMID 22034075
- TNF (tumor necrosis factor): ExTRI2 (0 up, 5 down); PMID 21569552, 29225991, 30077613, 21078543
- TRPC4 (transient receptor potential cation channel subfamily C member 4): ExTRI2 (2 up, 1 down); PMID 29472562
- TXK (TXK tyrosine kinase): ExTRI2 (1 up, 2 down); PMID 8923458
- VEGFA (vascular endothelial growth factor A): ExTRI2; PMID 30077613
- VEGFC (vascular endothelial growth factor C): ExTRI2; PMID 26038530
- WNT7B (Wnt family member 7B): ExTRI2; PMID 22677559

Targets with no sign in the literature, given a positive sign by the database's default rules (38):
- ACTN2 (actinin alpha 2): ExTRI2; PMID 37953559
- ADORA3 (adenosine A3 receptor): ExTRI2; PMID 19285554
- ATP2A2 (ATPase sarcoplasmic/endoplasmic reticulum Ca2+ transporting 2): ExTRI2; PMID 18679710
- CDK1 (cyclin dependent kinase 1): ExTRI2; PMID 33046531
- CFL1 (cofilin 1): ExTRI2; PMID 24847910
- CTTN (cortactin): ExTRI2; PMID 26096820
- DNAJB11 (DnaJ heat shock protein family (Hsp40) member B11): ExTRI2; PMID 37332102
- HBA2 (hemoglobin subunit alpha 2): ExTRI2; PMID 2906325
- IFT140 (intraflagellar transport 140): ExTRI2; PMID 34890546
- INS (insulin): ExTRI2; PMID 19167323, 31591827
- JADE1 (jade family PHD finger 1): ExTRI2; PMID 23001567
- KCNV2 (potassium voltage-gated channel modifier subfamily V member 2): ExTRI2; PMID 29949809
- KRT17 (keratin 17): ExTRI2; PMID 25111597
- MIR25 (microRNA 25): ExTRI2; PMID 31937827
- MIR26A1 (microRNA 26a-1): ExTRI2; PMID 31937827
- MIRLET7A1 (microRNA let-7a-1): ExTRI2; PMID 31937827
- MMP11 (matrix metallopeptidase 11): ExTRI2; PMID 19243594
- MMP13 (matrix metallopeptidase 13): ExTRI2; PMID 19243594
- MMP14 (matrix metallopeptidase 14): ExTRI2; PMID 19243594
- MMP15 (matrix metallopeptidase 15): ExTRI2; PMID 19243594
- MMP7 (matrix metallopeptidase 7): ExTRI2; PMID 19243594
- MMP9 (matrix metallopeptidase 9): ExTRI2; PMID 19243594
- NGFR (nerve growth factor receptor): ExTRI2; PMID 18356167
- NODAL (nodal growth differentiation factor): ExTRI2; PMID 16316413
- NTS (neurotensin): ExTRI2; PMID 18048355
- PCNA (proliferating cell nuclear antigen): ExTRI2; PMID 22940218
- PITX2 (paired like homeodomain 2): ExTRI2; PMID 16316413
- PKD1L1 (polycystin 1 like 1, transient receptor potential channel interacting): ExTRI2; PMID 21307093
- PKHD1 (PKHD1 ciliary IPT domain containing fibrocystin/polyductin): ExTRI2; PMID 12647363
- PTK2 (protein tyrosine kinase 2): ExTRI2; PMID 25947155
- RGS7 (regulator of G protein signaling 7): ExTRI2; PMID 10864581
- RHOA (ras homolog family member A): ExTRI2; PMID 32663194
- SNAI1 (snail family transcriptional repressor 1): ExTRI2; PMID 22276203
- SOST (sclerostin): ExTRI2; PMID 30665565
- SSH2 (slingshot protein phosphatase 2): ExTRI2; PMID 25568344
- STAT6 (signal transducer and activator of transcription 6): ExTRI2; PMID 22025716
- TGFB1 (transforming growth factor beta 1): ExTRI2; PMID 33166182
- TRPC1 (transient receptor potential cation channel subfamily C member 1): ExTRI2; PMID 18679710
